ARL1 (Homo sapiens): relations recorded in Comparative Toxicogenomics Database
Gene-to-gene relations here were derived automatically, often by joining two papers through a shared chemical. They need not mean that one gene acts on the other.

ARL1 has its state changed by ABCB1 [PMID 25728017, 28903495]; ALAD [PMID 16341691, 19515364, 20510440, 28903495, 30025905, 30081045]; ALDH2 [PMID 28212632, 28903495]; BACH1 [PMID 28903495, 36096218]; GCLM [PMID 25728017, 28903495]; GSTT1 [PMID 25728017, 28903495]; HECTD4 [PMID 28212632, 28903495]; MT2A [PMID 22005883, 28903495]; MYL2 [PMID 28212632, 28903495]; OGA; SLC11A2 [PMID 25483413, 28903495]; SLC4A7 [PMID 17687451, 28903495]; STIM1 [PMID 24953315, 28903495]; TRPC1 [PMID 24953315, 28903495]; VDR [PMID 19515364, 20692022, 23433214, 28903495].
ARL1 is affected by 2,2',4,4'-Tetrabromodiphenyl ether [PMID 31675489]; 2,4-dibromophenyl 2,4,6-tribromophenyl ether [PMID 31675489]; 3,3',5,5'-tetrabromobisphenol A [PMID 31675489]; 4,4'-sulfonyldiphenol [PMID 34186270]; Bisphenol B [PMID 34186270]; Gold [PMID 25523186]; aristolochic acid A [PMID 33212167]; benzo[a]pyrene diol epoxide I [PMID 20018196]; bis(2-ethylhexyl) phthalate [PMID 31163220]; bisphenol A [PMID 33376534]; bisphenol F [PMID 34186270]; cadmium dichloride [PMID 25596134, 33453195]; cannabidiol [PMID 27918106]; chloroacetaldehyde [PMID 25596134]; cisplatin [PMID 27594783]; clodronic acid [PMID 25596134]; copper(II) sulfate [PMID 19549813]; cyclosporin A [PMID 20106945, 25596134, 27989131]; deguelin [PMID 33512557]; dicrotophos [PMID 28302478]; dioxygen [PMID 25596134]; enzyme inhibitor [PMID 23301498]; ivermectin [PMID 32959892]; lead(0) [PMID 28903495]; methyl methanesulfonate [PMID 23649840].
ARL1 is affected by rotenone [PMID 33512557]; thapsigargin [PMID 22378314]; tunicamycin [PMID 22378314]; vorinostat [PMID 27188386].